Candidate Homo sapiens genes, from OCR of the figure and alias matching: ULK1, ANXA2, FADD, NLRP3, FAS, TLR2

Caption: Innate immunity. Lysosomal damage is a key pathway for NLRP3 inflammasome activation, with ANXA2 recruited to the damaged lysosomal membrane to facilitate repair, thereby inhibiting inflammasome activation and IL-18 release. Moreover, autophagy can interact with NLRP3 via mitochondrial-associated membranes (MAMs). Fas-mediated apoptotic signalling enhances calcium influx into the mitochondria, activating NLRP3 through mitochondrial dysfunction. The ANXA2/S100A10 complex, in response to calcium signalling, promotes the translocation of ULK1 to MAMs, inducing autophagy to clear damaged mitochondria and suppress apoptosis and inflammatory responses. Adaptive immunity. ANXA2 suppresses T-cell functions. It limits tumour cell apoptosis induced by TRAIL by promoting autophagy, which inhibits the formation of the death-inducing signalling complex (DISC) necessary for T-cell-mediated apoptosis. Additionally, ANXA2 activates TLR2 on tumour-associated neutrophils, enhancing the expression of arginase 1 (ARG1), an enzyme that depletes L-arginine in the tumour microenvironment. This depletion hampers T-cell proliferation and function, allowing tumour cells to evade immune responses
Paper: ANXA2 in cancer: aberrant regulation of tumour cell apoptosis and its immune interactions. Le Huang, et al. Cell Death Discov. 2025;11(NA). PMC12000292, F4
Pathway figure: ANXA2 inhibits tumour cell apoptosis and its effects on tumour immunity
